Curated model of A. baumannii ATCC 19606 (BioModels MODEL2406250008): Glycolysis / Gluconeogenesis; rn00680 Methane metabolism; rn01100 Metabolic pathways; rn01110 Biosynthesis of secondary metabolites; rn01120 Microbial metabolism in diverse environments; rn01200 Carbon metabolism; rn01230 Biosynthesis of amino acids
Organism: Acinetobacter baumannii ATCC 19606 = CIP 70.34 = JCM 6841
1 reaction and 1 gene.

reaction | equation | compartment | EC | gene rule | PMID
R00658: 2-phospho-D-glycerate hydro-lyase (phosphoenolpyruvate-forming) | 2-Phospho-D-glycerate <=> Phosphoenolpyruvate + H2O | cytoplasm | 4.2.1.11 | PROKKA_02736 | -